Caption: Hypothetical model for the potential function of NO, H2O2 and ethylene as signaling molecules in AP induction under salt stress in Arabidopsis. Salt stress activates a signal transduction cascade that leads to the increased activity of AOX, whose expression leads to enhanced AP activity. NO is generated by NOS, H2O2 is likely generated by PM NADPH oxidase attributed to NO, and ethylene emission is stimulated by ACS attributed to H2O2. The AP activity is regulated by ethylene directly under salt stress.
Paper: Induction of alternative respiratory pathway involves nitric oxide, hydrogen peroxide and ethylene under salt stress. Huahua Wang, et al. Plant Signal Behav. 2010 Dec;5(12):1636-1637. PMC3115120, F1
Pathway figure: Hypothetical model for the potential function of NO, H2O2 and ethylene as signaling molecules in AP induction under salt stress in Arabidopsis
